MNXR169572: reaction in the MetaNetX namespace

Reaction: (5,6,15R)-trihydroxy-(7E,9E,11Z,13E,17Z)-eicosapentaenoate = (15R)-hydroxy-(5Z,8Z,11Z,13E,17Z)-eicosapentaenoate + O2
Mass and charge balanced.

The same reaction in each source database:
- Rhea 50872: (15R)-hydroxy-(5Z,8Z,11Z,13E,17Z)-eicosapentaenoate + O2 = (5,6,15R)-trihydroxy-(7E,9E,11Z,13E,17Z)-eicosapentaenoate
